Caption: Major components and auxiliary factors of the Notch signalling pathway as described in Bilateria (modified from []). Most of the mentioned components are studied hereafter. S1 to S3 represent the cleavage sites. See Table for complete names and functions of the components.
Paper: Origin and evolution of the Notch signalling pathway: an overview from eukaryotic genomes. Eve Gazave, et al. BMC Evol Biol. 2009;9:249-249. PMC2770060, F1
Pathway figure: Major components and auxiliary factors of the Notch signalling pathway as described in Bilateria (modified from [])
